Caption: Proposed model of drug tolerant persister cell evolution. Under drug pressure a subpopulation of transient drug tolerant persister cells can emerge through epigenetic mechanisms. This transient DTP population can acquire permanent genetic modifications which allows for the emergence of a drug tolerant population. The transcriptionally dependent state of persister cells induced by targeted therapy can be exploited by the treatment with THZ1 which blocks transcriptional responses, promoting cancer cell death. However, THZ1 treatment in combination with erlotinib suppresses the expression of the UFMylation pathway components which can trigger a protective unfolded protein response associated with tolerable levels of ER stress and cell survival.
Paper: Tackling Drug Resistance in EGFR Exon 20 Insertion Mutant Lung Cancer. Laura Pacini, et al. Pharmgenomics Pers Med. 2021;14:301-317. PMC7955704, F4
Pathway figure: Proposed model of drug tolerant persister cell evolution
